Pathway: L-cysteine biosynthesis
Organism: Populus euphratica (Euphrates poplar)

Class: Amino-acid biosynthesis

Sub-pathway: L-cysteine from L-serine
Step 2 of 2: Cysteine synthase, UniProt P84538, EC 2.5.1.47
  O-acetyl-L-serine + hydrogen sulfide = L-cysteine + acetate [RHEA:14829]
  Cofactors: pyridoxal 5'-phosphate
  Location: Cytoplasm
